# Apoptosis

Organism: Mus musculus
Source: MitoCarta3.0 (Rath et al. 2021, PMID:33174596)

Members (34):
- Aifm1 (apoptosis-inducing factor, mitochondrion-associated 1): (inner membrane)
- Aifm2 (apoptosis-inducing factor, mitochondrion-associated 2): (membrane)
- Aifm3 (apoptosis-inducing factor, mitochondrion-associated 3): (inner membrane)
- Bad (BCL2-associated agonist of cell death): (outer membrane)
- Bak1 (BCL2-antagonist/killer 1): (outer membrane)
- Bax (BCL2-associated X protein): (outer membrane)
- Bbc3 (BCL2 binding component 3): (outer membrane)
- Bcl2 (B cell leukemia/lymphoma 2): (outer membrane)
- Bcl2a1d (B cell leukemia/lymphoma 2 related protein A1d): (outer membrane)
- Bcl2l1 (BCL2-like 1): (outer membrane)
- Bcl2l10 (Bcl2-like 10): (outer membrane)
- Bcl2l11 (BCL2 like 11): (outer membrane)
- Bcl2l13 (BCL2 like 13): (outer membrane)
- Bcl2l2 (BCL2-like 2): (outer membrane)
- Bid (BH3 interacting domain death agonist): (outer membrane)
- Bik (BCL2-interacting killer): (outer membrane)
- Bnip3 (BCL2/adenovirus E1B interacting protein 3): (outer membrane)
- Bnip3l (BCL2/adenovirus E1B interacting protein 3-like): (outer membrane)
- Bok (BCL2-related ovarian killer): (outer membrane)
- Casp3 (caspase 3): (intermembrane space)
- Casp8 (caspase 8): (outer membrane)
- Casp9 (caspase 9): (intermembrane space)
- Chchd2 (coiled-coil-helix-coiled-coil-helix domain containing 2): (intermembrane space)
- Cycs (cytochrome c, somatic): (intermembrane space)
- Diablo (diablo, IAP-binding mitochondrial protein): (intermembrane space)
- Endog (endonuclease G): (intermembrane space)
- Ghitm (growth hormone inducible transmembrane protein): (inner membrane)
- Htra2 (HtrA serine peptidase 2): (inner membrane)
- Ifi27 (interferon, alpha-inducible protein 27): (membrane)
- Mcl1 (myeloid cell leukemia sequence 1): (outer membrane)
- Pmaip1 (phorbol-12-myristate-13-acetate-induced protein 1): (outer membrane)
- Septin4 (septin 4): (outer membrane)
- Sphk2 (sphingosine kinase 2): (inner membrane)
- Styxl1 (serine/threonine/tyrosine interacting-like 1): (matrix)

Parent terms: is a Mitochondrial dynamics and surveillance
